# glucose transport sensor, GtrS (gtrS, PA3191)

Organism: Pseudomonas aeruginosa PAO1
Location: Cytoplasmic Membrane
General function: phosphorylation, signal transduction
Specific function: transferase activity, transferring phosphorus-containing groups, signal transducer activity, phosphorelay sensor kinase activity